MNXR185782: reaction in the MetaNetX namespace

Reaction: Wax-Esters + CoA = a long-chain fatty alcohol + a long-chain fatty acyl-CoA
Not balanced or not checked.

The same reaction in each source database:
- ModelSEED rxn44532: Long-chain-alcohols + Long-Chain-Acyl-CoAs = CoA + Wax-Esters
